Protoporphyrin-IX biosynthesis in Rickettsia massiliae (strain Mtu5)

Class: Porphyrin-containing compound metabolism

Sub-pathway: coproporphyrinogen-III from 5-aminolevulinate
Step 2 of 4: Porphobilinogen deaminase, gene hemC (RMA_0799), UniProt A8F1Y8, EC 2.5.1.61
  4 porphobilinogen + H2O = hydroxymethylbilane + 4 NH4(+) [RHEA:13185]
  Cofactors: dipyrromethane
  Evidence for the pathway: by sequence model
Step 4 of 4: Uroporphyrinogen decarboxylase, gene hemE (RMA_1389), UniProt A8F331, EC 4.1.1.37
  uroporphyrinogen III + 4 H(+) = coproporphyrinogen III + 4 CO2 [RHEA:19865]
  Location: Cytoplasm
  Evidence for the pathway: by sequence model
